Pathway figure: Scheme of the polyphenol biosynthetic pathways in grape berries during development and ripening
Paper: iTRAQ-based protein profiling provides insights into the central metabolism changes driving grape berry development and ripening. María José Martínez-Esteso, et al. BMC Plant Biol. 2013;13:167-167. PMC4016569, F5
Text mining of the figure suggests these Homo sapiens genes: PAM, LRIT1, SHCBP1, LYST, PTPRF

Caption: Scheme of the polyphenol biosynthetic pathways in grape berries during development and ripening. These include shikimate pathway as the phenylalanine (Phe) source, the general phenylpropanoid pathway and the branches of monolignols and flavonoids, including flavonols, proanthocyanidins (PAs) and anthocyanins (ACs) The protein levels of the regulated enzymes are shown in coloured squares, indicating the change of expression (log2 ratio) for each developmental stage in relation to the 15 mm stage. In sequence order (left to right), stages are displayed from FS, 4 mm, 7 mm, 15 mm, V-100, 110 g/l, and 140 g/l. Different isoforms or subunits of proteins are shown as different rows. The enzyme names for each catalytic step are indicated in red if differentially expressed and identified, or in black if not detected. PAL, phenylalanine ammonia lyase; C4H, cinnamate-4-hydroxylase; 4CL, 4-coumarate CoA-ligase; CHS, chalcone synthase; CHI, chalcone isomerase; F3H, flavonoid 3-hydroxylase; DFR, dihydroflavonol 4-reductase; ANS/LDOX, anthocyanidin reductase/leucoanthocyanidin dioxigenase; UFGT, UDP-glucose flavonoid 3-O-glucosyltransferase; ANR, anthocyanidin reductase; LAR, leucoanthocyanidin reductase; CCR, cinnamoyl-CoA reductase; CAD, cinnamyl alcohol dehydrogenase; DHAPS, 3-deoxy-d-arabino-heptulosonate 7-phosphate synthase; DD-SDH, dehydroquinate dehydratase shikimate:nadp oxidoreductase; EPSPS, 5-enol-pyruvylshikimate-phosphate synthase; CHOSy, chorismate synthase.
